Increase, myosin light chain phosphorylation
Key event 1341, AOP-Wiki

Level of organisation: Molecular
Upstream events: Activate, calmodulin
Downstream events: Increase, vascular smooth muscle contraction

Part of:
- Network of SSRIs (selective serotonin reuptake inhibitors) (AOP 214, as key event)
- SSRI (Selective serotonin reuptake inhibitor) to hypertension (AOP 226, as key event)